Nabumetone Action Pathway
Source: PathBank, through Pathway Commons. Organism: Homo sapiens.
Genes (29): AKR1C3, ALOX12, ALOX12B, ALOX15, ALOX15B, ALOX5, CBR1, CYP2B6, CYP2C8, CYP2E1, CYP2J2, CYP2U1, CYP4A11, CYP4F2, CYP4F3, CYP4F8, EPHX2, GGT1, GPX1, LTA4H, LTC4S, PLA2G4B, PRXL2B, PTGDS, PTGES, PTGIS, PTGS1, PTGS2, TBXAS1
Small molecules (65): (5Z,11Z,14Z)-8,9-dihydroxyicosatrienoic acid; (5Z,8Z,11Z)-14,15-dihydroxyicosatrienoic acid; (5Z,8Z,14Z)-11,12-dihydroxyicosatrienoic acid; 1-myristoyl-sn-glycero-3-phosphocholine; 11,12,15-THETA; 11,12-EET; 11,14,15-trihydroxy-(5Z,8Z,12E)-icosatrienoic acid; 11-dehydro-thromboxane B2; 11-epi-prostaglandin F2alpha; 11H-14,15-EETA; 12(R)-HETE; 12(R)-HPETE; 12(S)-HETE; 12(S)-HPETE; 12-dehydro-leukotriene B4; 12-oxo-ETE; 13,14-dihydro-Delta(12)-prostaglandin J2; 14,15-EET; 15(S)-HETE; 15(S)-HPETE; 15-deoxy-Delta(12,14)-prostaglandin J2; 15H-11,12-EETA; 16(R)-HETE; 19(S)-HETE; 2,3-dinor-8-epi-prostaglandin F1alpha; 2,3-dinor-8-epi-prostaglandin F2alpha; 20-HETE; 20-hydroxy-20-oxoleukotriene B4; 20-hydroxy-leukotriene B4; 5(S)-HETE; 5,6-DHET; 5,6-EET; 5,6-Ep-15S-HETE; 5-HPETE; 5-oxo-ETE; 6-oxoprostaglandin E1; 6-oxoprostaglandin F1alpha; 8(S)-HETE; 8(S)-HPETE; 8,9-EET; 8beta-prostane; L-glutamic acid; Lecithin; PC(14:0/20:4(5Z,8Z,11Z,14Z)); arachidonic acid; dioxygen; glutathione; glutathione disulfide; leukotriene A4; leukotriene B4; leukotriene C4; leukotriene D4; prostaglandin A2; prostaglandin B2; prostaglandin C2; prostaglandin D2; prostaglandin E2; prostaglandin F2alpha; prostaglandin G2; prostaglandin H2; prostaglandin I2; prostaglandin J2; thromboxane A2; thromboxane B2; water
These relations were computed from reaction records, so a cited paper may support only one of the underlying steps.

Binary relations derived from the pathway's reactions:
- ALOX15 catalyses a step that precedes the step catalysed by GPX1 [PMID 1662607, 2217179, 2318885, 2377602, 2501828, 6816802 and 6 more].
- ALOX5 catalyses a step that precedes the step catalysed by GPX1 [PMID 3006030, 3118366, 3164719, 6816802, 8428933, 10549853 and 3 more]; LTA4H [PMID 1897988, 2995393, 3006030, 3118366, 3164719, 6322165 and 13 more].
- PLA2G4B catalyses a step that precedes the step catalysed by ALOX12, ALOX15, ALOX15B, ALOX5.
- PTGDS catalyses a step that precedes the step catalysed by AKR1C3 [PMID 8093029].
- PTGS1 catalyses a step that precedes the step catalysed by PTGES [PMID 1907252, 10922363, 11847219, 14511332]; PTGIS [PMID 1380156, 1907252, 2120373, 2491846, 4514999, 7947975 and 4 more]; PTGS2 [PMID 1380156, 4514999, 4521806, 4776443, 7947975, 9139685 and 9 more]; TBXAS1 [PMID 945611, 1380156, 1907252, 4514999, 7925341, 7947975 and 4 more].
- PTGS2 catalyses a step that precedes the step catalysed by PTGES [PMID 1907252, 10922363, 11847219, 14511332, 16373578]; PTGIS [PMID 1380156, 1907252, 2120373, 2491846, 4514999, 7947975 and 5 more]; PTGS1 [PMID 1380156, 4514999, 4521806, 4776443, 7947975, 9139685]; TBXAS1 [PMID 945611, 1380156, 4514999, 7925341, 7947975, 9139685 and 4 more].
- 5-HPETE is consumed under control of ALOX5, GPX1.
- Each of Lecithin, PC(14:0/20:4(5Z,8Z,11Z,14Z)), 1-myristoyl-sn-glycero-3-phosphocholine is consumed under control of PLA2G4B.
- 11,12-EET is consumed under control of EPHX2.
- dioxygen is consumed under control of CYP2U1, CYP4A11, CYP4F8.
- prostaglandin E2 is consumed under control of CBR1 [PMID 7005231, 18493841].
- prostaglandin H2 is consumed under control of PRXL2B [PMID 18006499, 20950588]; PTGDS [PMID 20667974]; PTGES [PMID 10922363, 12835322, 18682561]; PTGIS [PMID 15115769, 17641676]; TBXAS1 [PMID 7925341, 11297515, 11465543, 18264100].
- prostaglandin D2 is consumed under control of AKR1C3 [PMID 3862115, 15047184, 19010312, 19997560, 20036328].
- 15(S)-HPETE is consumed under control of CYP2C8; GPX1 [PMID 2501828].
- leukotriene B4 is consumed under control of CYP4F2 [PMID 9539102, 9799565].
- leukotriene A4 is consumed under control of LTA4H [PMID 2995393, 6490615]; LTC4S [PMID 7937884, 8052639].
- arachidonic acid is consumed under control of ALOX12B [PMID 30258081]; ALOX12 [PMID 17027136]; ALOX15B, CYP2E1, CYP2J2, CYP2U1, CYP4F8, PLA2G4B; ALOX15 [PMID 8305483, 23872364]; ALOX5 [PMID 18295198, 18951527, 30258081]; CYP2B6, CYP2C8 [PMID 12675279]; CYP4A11, CYP4F3 [PMID 30259074]; PTGS1 [PMID 9266823, 10718109, 12538810, 12545150, 16141368, 20933508]; PTGS2 [PMID 8621535, 9266823, 10718109, 12538810, 18297109, 21857970 and 1 more].
- glutathione is consumed under control of GPX1 [PMID 10833429, 10919671, 12398934, 12829378, 23152058, 25047527]; LTC4S.
- leukotriene C4 is consumed under control of GGT1 [PMID 6122208, 21447318].
- prostaglandin G2 is consumed under control of PTGS1, PTGS2 [PMID 1380156, 4514999, 7947975, 9139685].
- Each of 11H-14,15-EETA, 15H-11,12-EETA is consumed under control of CYP2C8.
- Each of 14,15-EET, 5,6-EET, 8,9-EET is consumed under control of EPHX2 [PMID 12468260, 15096040].
- 5-HPETE is used to produce 5(S)-HETE, glutathione disulfide, leukotriene A4.
- Each of Lecithin, PC(14:0/20:4(5Z,8Z,11Z,14Z)) is used to produce 1-myristoyl-sn-glycero-3-phosphocholine, arachidonic acid.
- 11,12-EET is used to produce (5Z,8Z,14Z)-11,12-dihydroxyicosatrienoic acid.
- dioxygen is used to produce 20-HETE, water.
- prostaglandin E2 is used to produce prostaglandin F2alpha [PMID 7005231, 18493841]; prostaglandin A2 [PMID 2717650, 5903721].
- prostaglandin I2 is used to produce 6-oxoprostaglandin F1alpha [PMID 15115769].
- prostaglandin H2 is used to produce prostaglandin E2 [PMID 10922363, 12835322, 18682561]; prostaglandin I2 [PMID 15115769, 17641676]; prostaglandin F2alpha [PMID 10622721, 14979715, 16475787, 18006499, 20950588]; prostaglandin D2 [PMID 11672424, 12627223, 20667974]; thromboxane A2 [PMID 7925341, 11465543].
- prostaglandin D2 is used to produce prostaglandin J2 [PMID 11907120]; 11-epi-prostaglandin F2alpha [PMID 3862115, 15047184].
- 12(S)-HPETE is used to produce 12(S)-HETE [PMID 6816802, 8428933, 11115402]; 12-oxo-ETE.
- thromboxane A2 is used to produce thromboxane B2 [PMID 1059088, 11297515].
- 15(S)-HPETE is used to produce 15(S)-HETE [PMID 2501828]; 11H-14,15-EETA, 15H-11,12-EETA, 5,6-Ep-15S-HETE, glutathione disulfide.
- 20-hydroxy-leukotriene B4 is used to produce 20-hydroxy-20-oxoleukotriene B4.
- leukotriene B4 is used to produce 20-hydroxy-leukotriene B4 [PMID 9539102, 9799565]; 12-dehydro-leukotriene B4 [PMID 8394361, 8576264, 9461497].
- leukotriene A4 is used to produce leukotriene B4 [PMID 2995393, 6490615]; leukotriene C4 [PMID 7937884, 8052639].
- arachidonic acid is used to produce 11,12-EET, 12(R)-HPETE, 12(S)-HPETE, 14,15-EET, 15(S)-HPETE, 16(R)-HETE, 19(S)-HETE, 20-HETE, 5,6-EET, 5-HPETE, 8(S)-HPETE, 8,9-EET, 8beta-prostane, Lecithin, PC(14:0/20:4(5Z,8Z,11Z,14Z)), prostaglandin G2, water.
- glutathione is used to produce 15(S)-HETE, 5(S)-HETE, glutathione disulfide, leukotriene C4.
- leukotriene C4 is used to produce L-glutamic acid; leukotriene D4 [PMID 6122208, 21447318].
- prostaglandin J2 is used to produce 13,14-dihydro-Delta(12)-prostaglandin J2 [PMID 11907120].
- prostaglandin C2 is used to produce prostaglandin B2 [PMID 234423, 11301410].
- prostaglandin G2 is used to produce prostaglandin H2 [PMID 1380156, 4514999, 7947975, 9139685].
- prostaglandin A2 is used to produce prostaglandin C2 [PMID 234423, 11301410].
- 13,14-dihydro-Delta(12)-prostaglandin J2 is used to produce 15-deoxy-Delta(12,14)-prostaglandin J2 [PMID 11907120].
- 6-oxoprostaglandin F1alpha is used to produce 6-oxoprostaglandin E1.
- 5(S)-HETE is used to produce 5-oxo-ETE [PMID 1326548].
- thromboxane B2 is used to produce 11-dehydro-thromboxane B2 [PMID 3461463, 3823488, 8200461].
- 8beta-prostane is used to produce 2,3-dinor-8-epi-prostaglandin F1alpha, 2,3-dinor-8-epi-prostaglandin F2alpha.
- 11H-14,15-EETA is used to produce 11,14,15-trihydroxy-(5Z,8Z,12E)-icosatrienoic acid.
- 12(R)-HPETE is used to produce 12(R)-HETE [PMID 6816802, 8428933, 11115402].
- 14,15-EET is used to produce (5Z,8Z,11Z)-14,15-dihydroxyicosatrienoic acid [PMID 12468260, 15096040].
- 15H-11,12-EETA is used to produce 11,12,15-THETA.
- 5,6-EET is used to produce 5,6-DHET [PMID 12468260, 15096040].
- 8(S)-HPETE is used to produce 8(S)-HETE.
- 8,9-EET is used to produce (5Z,11Z,14Z)-8,9-dihydroxyicosatrienoic acid [PMID 12468260, 15096040].
- 5,6-Ep-15S-HETE is used to produce leukotriene A4.
- 1-myristoyl-sn-glycero-3-phosphocholine is used to produce Lecithin, PC(14:0/20:4(5Z,8Z,11Z,14Z)).
- AKR1C3 controls production of 11-epi-prostaglandin F2alpha [PMID 3862115, 15047184].
- ALOX12 controls production of 12(S)-HPETE [PMID 2217179, 2318885, 2377602, 8334154].
- ALOX12B controls production of 12(R)-HPETE [PMID 9618483].
- ALOX15 controls production of 15(S)-HPETE [PMID 1662607, 8334154, 11839751, 17662651, 18570379].
- ALOX15B controls production of 8(S)-HPETE.
- ALOX5 controls production of 5-HPETE; leukotriene A4 [PMID 3006030, 3118366, 3164719].
- CBR1 controls production of prostaglandin F2alpha [PMID 7005231, 18493841].
- CYP2B6 controls production of 11,12-EET [PMID 8651708]; 14,15-EET, 5,6-EET, 8,9-EET [PMID 8631948, 8651708, 8913342, 11451964].
- CYP2C8 controls production of 11,12,15-THETA, 11,14,15-trihydroxy-(5Z,8Z,12E)-icosatrienoic acid, 11H-14,15-EETA, 15H-11,12-EETA, 16(R)-HETE.
- Each of CYP2E1, CYP2J2 controls production of 19(S)-HETE.
- CYP2U1 controls production of 19(S)-HETE, water; 20-HETE [PMID 9618440, 12432928, 14660610, 15258110, 15611369].
- CYP4A11 controls production of water; 20-HETE [PMID 9618440, 12432928, 14660610, 15258110, 15611369, 30259074].
- CYP4F2 controls production of 20-hydroxy-leukotriene B4 [PMID 9539102, 9799565].
- CYP4F3 controls production of 20-HETE [PMID 30259074].
- CYP4F8 controls production of 20-HETE, water.
- EPHX2 controls production of (5Z,11Z,14Z)-8,9-dihydroxyicosatrienoic acid, (5Z,8Z,11Z)-14,15-dihydroxyicosatrienoic acid, (5Z,8Z,14Z)-11,12-dihydroxyicosatrienoic acid, 5,6-DHET [PMID 12468260, 15096040].
- GGT1 controls production of L-glutamic acid; leukotriene D4 [PMID 6122208, 21447318].
- GPX1 controls production of 15(S)-HETE [PMID 2501828]; glutathione disulfide; 5(S)-HETE [PMID 6816802, 8428933, 10549853, 11115402].
- LTA4H controls production of leukotriene B4 [PMID 2827578, 2995393, 6490615, 17371808, 20840853].
- LTC4S controls production of leukotriene C4 [PMID 7937884, 8052639, 10666225].
- PLA2G4B controls production of 1-myristoyl-sn-glycero-3-phosphocholine, Lecithin, PC(14:0/20:4(5Z,8Z,11Z,14Z)), arachidonic acid.
- PRXL2B controls production of prostaglandin F2alpha [PMID 18006499, 20950588].
- PTGDS controls production of prostaglandin D2 [PMID 20667974].
- PTGES controls production of prostaglandin E2 [PMID 10922363, 12835322, 17369862, 18682561, 19428335, 20042640].
- PTGIS controls production of prostaglandin I2 [PMID 15115769, 17641676].
- Each of PTGS1, PTGS2 controls production of prostaglandin H2 [PMID 1380156, 4514999, 7947975, 9139685]; prostaglandin G2 [PMID 4521806, 4776443].
- TBXAS1 controls production of thromboxane A2 [PMID 7925341, 11465543].
- Each of 5-HPETE, 15(S)-HPETE, leukotriene A4 reacts with glutathione.
- dioxygen reacts with arachidonic acid.
- arachidonic acid reacts with 1-myristoyl-sn-glycero-3-phosphocholine.